Melamine degradation: steps and enzymes across species

Class: Xenobiotic degradation. Curated in 1 organisms.

Members:
- S-triazine hydrolase (EC 3.8.1.-), 1 protein
